MNXR150030: GDP-mannose 5-epimerase

Reaction: GDP-alpha-D-mannose = GDP-beta-L-gulose
Mass and charge balanced.
EC numbers: 5.1.3.-; 5.1.3.18 (GDP-mannose 3,5-epimerase)

The same reaction in each source database:
- KEGG R07672 (GDP-mannose 5-epimerase): GDP-mannose <=> GDP-L-gulose
- MetaCyc RXN-7771: GDP-alpha-D-mannose => GDP-beta-L-gulose
- Rhea 63800: GDP-alpha-D-mannose = GDP-beta-L-gulose
- ModelSEED rxn07487 (R07672): GDP-mannose = GDP-L-gulose
